SLC13A3 (Homo sapiens): relations recorded in Recon X
The pairs below are inferred automatically from reactions and complexes. Any citations are for those, not for the pair itself.

SLC13A3 catalyses a step that follows the step catalysed by ABCD1 [PMID 10099705, 10794676, 14598172]; ATP1A1 [PMID 2430951, 2477373, 2559024, 2838329, 8798450, 8833915 and 12 more]; ATP1A2 [PMID 2430951, 2477373, 2559024, 2838329, 8798450, 8833915 and 12 more]; ATP1A3 [PMID 2430951, 2477373, 2559024, 2838329, 8798450, 8833915 and 12 more]; ATP1A4 [PMID 2430951, 2477373, 2559024, 2838329, 8798450, 8833915 and 12 more]; ATP1B1 [PMID 2430951, 2477373, 2559024, 2838329, 8798450, 8833915 and 12 more]; ATP1B2 [PMID 2430951, 2477373, 2559024, 2838329, 8798450, 8833915 and 12 more]; ATP1B3 [PMID 2430951, 2477373, 2559024, 2838329, 8798450, 8833915 and 12 more]; ATP1B4 [PMID 8833915, 9159180, 10099705, 10456317, 10794676]; BAAT [PMID 11076394, 11076396, 11980911, 14579113]; BCAT1 [PMID 6933702, 9165094, 10099705, 10794676]; CA1 [PMID 7574487, 11076394, 11076396, 11101628, 11172051, 11676494 and 2 more]; CA12 [PMID 7574487, 11076394, 11076396, 11101628, 11172051, 11676494 and 2 more]; CA13 [PMID 7574487, 11076394, 11076396, 11101628, 11172051, 11676494 and 2 more]; CA2 [PMID 7574487, 11076394, 11076396, 11101628, 11172051, 11676494 and 2 more]; CA3 [PMID 7574487, 11076394, 11076396, 11101628, 11172051, 11676494 and 2 more]; CA4 [PMID 7574487, 11076394, 11076396, 11101628, 11172051, 11676494 and 2 more]; CA7 [PMID 7574487, 11076394, 11076396, 11101628, 11172051, 11676494 and 2 more]; CA9 [PMID 7574487, 11076394, 11076396, 11101628, 11172051, 11676494 and 2 more]; CLTRN [PMID 10099705, 10794676, 15632147, 18195088, 18400692, 19184091 and 1 more]; FASN [PMID 4424886, 4441366, 5099217, 8329439, 10099705, 10585886 and 4 more]; GOT1 [PMID 2225456, 3346220, 6930651, 7113743, 10099705, 10794676 and 1 more]; GPT [PMID 9866202, 10099705, 10794676, 11863375, 16489927]; GPT2 [PMID 9866202, 10099705, 10794676, 11863375, 16489927]; IDH1 [PMID 319948, 894284, 3003502, 4436326, 5114531, 10099705 and 2 more].
SLC13A3 catalyses a step that follows the step catalysed by IDH2 [PMID 319948, 894284, 3003502, 4436326, 5114531, 10099705 and 1 more]; KYAT1 [PMID 8908429, 10099705, 10559215, 10756023, 10794676]; PSAT1 [PMID 10099705, 10794676, 12633500]; RRM1 [PMID 1324004, 2206910, 10099705, 10794676, 11076394, 11076396 and 7 more]; RRM2 [PMID 1324004, 2206910, 10099705, 10794676, 11076394, 11076396 and 7 more]; RRM2B [PMID 1324004, 2206910, 10099705, 10794676, 11076394, 11076396 and 7 more]; SLC10A2 [PMID 6469982, 7592981, 8132774, 9109432, 10099705, 10794676 and 2 more]; SLC11A2 [PMID 11076394, 11076396, 14579113]; SLC12A1 [PMID 7629105, 8640224, 10099705, 10617769, 10794676, 12657561 and 1 more]; SLC12A3 [PMID 8528245, 8670281, 8812482, 10099705, 10794676, 12739168]; SLC13A1 [PMID 10099705, 10794676, 10811962, 11161786]; SLC13A2 [PMID 8946005, 8967342, 10099705, 10794676, 12177002, 12445824]; SLC13A4 [PMID 10099705, 10535998, 10794676, 15607730]; SLC13A5 [PMID 8946005, 8967342, 10099705, 10794676, 12177002, 12445824]; SLC17A1 [PMID 8815811, 10099705, 10794676, 12750889, 12759754, 12811560]; SLC17A2 [PMID 8815811, 10099705, 10794676, 12750889, 12759754, 12811560]; SLC17A3 [PMID 8815811, 10099705, 10794676, 12750889, 12759754, 12811560]; SLC17A4 [PMID 8815811, 10099705, 10794676, 12750889, 12759754, 12811560]; SLC1A1 [PMID 10099705, 10794676, 14530974]; SLC1A2 [PMID 10099705, 10794676, 14530974]; SLC1A4 [PMID 10099705, 10794676, 11824937, 14502423, 14530974]; SLC1A5 [PMID 10099705, 10794676, 14530974]; SLC1A6 [PMID 10099705, 10794676, 14530974]; SLC1A7 [PMID 10099705, 10794676, 14530974]; SLC20A1 [PMID 8815811, 10099705, 10794676, 12750889, 12759754, 12811560].
SLC13A3 catalyses a step that follows the step catalysed by SLC22A5 [PMID 10099705, 10747860, 10794676, 10891391, 10930503, 11133652 and 3 more]; SLC23A1 [PMID 10099705, 10471399, 10556483, 10556521, 10631088, 10794676 and 4 more]; SLC24A2 [PMID 9478004, 10099705, 10484410, 10662833, 10794676, 11294880 and 2 more]; SLC24A3 [PMID 9478004, 10099705, 10484410, 10662833, 10794676, 11294880 and 2 more]; SLC25A11 [PMID 10099705, 10794676, 14598172]; SLC25A20 [PMID 10099705, 10794676, 10823827]; SLC25A21 [PMID 10099705, 10794676, 11083877]; SLC26A1 [PMID 11076394, 11076396, 12759755, 14579113]; SLC26A11 [PMID 11076394, 11076396, 12759755, 14579113]; SLC26A2 [PMID 11076394, 11076396, 12759755, 14579113]; SLC26A3 [PMID 11076394, 11076396, 12759755, 14579113]; SLC26A7 [PMID 11076394, 11076396, 12759755, 14579113]; SLC26A9 [PMID 11076394, 11076396, 12759755, 14579113]; SLC27A2 [PMID 10099705, 10479480, 10794676, 12856180, 15522816]; SLC27A3 [PMID 9878842, 10099705, 10794676, 12856180, 15522816]; SLC27A4 [PMID 9878842, 10099705, 10794676, 12856180, 15522816]; SLC27A5 [PMID 10099705, 10479480, 10794676, 12856180, 15522816]; SLC28A2 [PMID 10099705, 10794676, 12856181]; SLC28A3 [PMID 10099705, 10794676, 12856181]; SLC34A2 [PMID 8815811, 10099705, 10794676, 12750889, 12759754, 12811560]; SLC34A3 [PMID 8815811, 10099705, 10794676, 12750889, 12759754, 12811560]; SLC38A1 [PMID 1348489, 1376926, 7534987, 8954799, 10099705, 10391915 and 11 more]; SLC38A2 [PMID 1348489, 7534987, 8954799, 10099705, 10747860, 10794676 and 9 more]; SLC38A3 [PMID 10099705, 10794676, 10823827, 12845534, 18195088]; SLC38A4 [PMID 1348489, 1376926, 7534987, 8954799, 10099705, 10391915 and 11 more].
SLC13A3 catalyses a step that follows the step catalysed by SLC38A5 [PMID 10099705, 10794676, 10823827, 12845534, 18195088]; SLC3A1 [PMID 10099705, 10794676, 14770310]; SLC3A2 [PMID 1348489, 1376926, 7534987, 8954799, 10099705, 10391915 and 11 more]; SLC4A1 [PMID 11076394, 11076396, 11302728, 12027221, 14579113, 14722772]; SLC4A10 [PMID 10099705, 10794676, 11076394, 11076396, 14579113, 14722772]; SLC4A2 [PMID 11076394, 11076396, 11302728, 12027221, 14579113, 14722772]; SLC4A7 [PMID 9235899, 9651366, 10099705, 10347222, 10362779, 10545938 and 11 more]; SLC4A8 [PMID 10099705, 10794676, 11076394, 11076396, 14579113, 14722772]; SLC4A9 [PMID 9235899, 9651366, 10347222, 10362779, 10545938, 10794676 and 10 more]; SLC5A1 [PMID 1372904, 2490366, 7537337, 7789985, 8063771, 8559252 and 12 more]; SLC5A10 [PMID 1372904, 1415574, 7537337, 7789985, 8282810, 10099705 and 5 more]; SLC5A11 [PMID 1372904, 7537337, 7789985, 10099705, 10794676, 12039040 and 3 more]; SLC5A12 [PMID 1372904, 1415574, 7537337, 7789985, 8282810, 10099705 and 5 more]; SLC5A2 [PMID 1372904, 1415574, 7537337, 7789985, 8282810, 10099705 and 5 more]; SLC5A3 [PMID 1372904, 1415574, 2490366, 7537337, 7789985, 8063771 and 16 more]; SLC5A5 [PMID 1372904, 2490366, 7537337, 7789985, 8063771, 8559252 and 10 more]; SLC5A7 [PMID 10099705, 10794676, 11027560, 11068039, 12675135]; SLC5A9 [PMID 1372904, 1415574, 7537337, 7789985, 8282810, 10099705 and 6 more]; SLC6A1 [PMID 10099705, 10794676, 12719981]; SLC6A11 [PMID 10099705, 10794676, 12719981]; SLC6A12 [PMID 10099705, 10794676, 12719981]; SLC6A13 [PMID 10099705, 10794676, 12719981]; SLC6A14 [PMID 1348489, 1376926, 7534987, 8954799, 10099705, 10391915 and 14 more]; SLC6A2 [PMID 10099705, 10794676, 12719981]; SLC6A20 [PMID 10099705, 10794676, 15632147, 18195088, 18400692, 19184091 and 1 more].
SLC13A3 catalyses a step that follows the step catalysed by SLC6A3 [PMID 10099705, 10794676, 12719981]; SLC6A4 [PMID 10099705, 10794676, 12719981]; SLC6A5 [PMID 10099705, 10794676, 12719981]; SLC6A6 [PMID 1324004, 2206910, 8010975, 10099705, 10794676, 12719981 and 4 more]; SLC6A7 [PMID 10099705, 10794676, 12719981]; SLC6A8 [PMID 10099705, 10794676, 12719981]; SLC7A1 [PMID 1348489, 1376926, 7534987, 8954799, 10099705, 10391915 and 11 more]; SLC7A2 [PMID 1348489, 1376926, 7534987, 8954799, 10099705, 10391915 and 11 more]; SLC7A3 [PMID 1348489, 1376926, 7534987, 8954799, 10099705, 10391915 and 11 more]; SLC7A5 [PMID 10099705, 10794676, 14770309, 14770310]; SLC7A6 [PMID 10099705, 10794676, 11546643, 14770309, 14770310, 18195088]; SLC7A7 [PMID 10099705, 10794676, 11546643, 14770310, 18195088]; SLC7A9 [PMID 10099705, 10794676, 11076394, 11076396, 12739169, 12811560 and 1 more]; SLC8A2 [PMID 2484986, 10099705, 10794676, 12406570]; SLC9A1 [PMID 2536298, 2581505, 7631746, 7759094, 8199403, 8595899 and 5 more]; SLC9A2 [PMID 2536298, 2581505, 7631746, 7759094, 8199403, 8595899 and 5 more]; SLC9A3 [PMID 2536298, 2581505, 7631746, 7759094, 8199403, 8595899 and 5 more]; SLC9A4 [PMID 2536298, 2581505, 7631746, 7759094, 8199403, 8595899 and 5 more]; SLC9A7 [PMID 10099705, 10794676, 11279194, 15522866]; SLC9A8 [PMID 10099705, 10794676, 11279194, 15522866]; SLCO1A2 [PMID 8787677, 9007731, 9334206, 11076394, 11076396, 12507753 and 1 more]; SLCO1B1 [PMID 9007731, 9334206, 10358072, 11076394, 11076396, 12507753 and 1 more]; SLCO1C1 [PMID 9007731, 9334206, 11076394, 11076396, 12507753, 14579113]; SLCO2A1 [PMID 8787677, 9334206, 11076394, 11076396, 12507753, 14579113]; SLCO2B1 [PMID 9007731, 9334206, 11076394, 11076396, 12507753, 14579113].
SLC13A3 catalyses a step that follows the step catalysed by SLCO3A1 [PMID 8787677, 9007731, 9334206, 11076394, 11076396, 12507753 and 1 more]; SLCO4A1 [PMID 8787677, 9007731, 9334206, 11076394, 11076396, 12507753 and 1 more].
SLC13A3 catalyses a step that precedes the step catalysed by ACACA [PMID 11076394, 11076396, 14579113]; ACACB [PMID 11076394, 11076396, 14579113]; ATP1A1 [PMID 2430951, 2477373, 2559024, 2838329, 8798450, 8833915 and 12 more]; ATP1A2 [PMID 2430951, 2477373, 2559024, 2838329, 8798450, 8833915 and 12 more]; ATP1A3 [PMID 2430951, 2477373, 2559024, 2838329, 8798450, 8833915 and 12 more]; ATP1A4 [PMID 2430951, 2477373, 2559024, 2838329, 8798450, 8833915 and 12 more]; ATP1B1 [PMID 2430951, 2477373, 2559024, 2838329, 8798450, 8833915 and 12 more]; ATP1B2 [PMID 2430951, 2477373, 2559024, 2838329, 8798450, 8833915 and 12 more]; ATP1B3 [PMID 2430951, 2477373, 2559024, 2838329, 8798450, 8833915 and 12 more]; ATP1B4 [PMID 8833915, 9159180, 10099705, 10456317, 10794676]; BAAT [PMID 11076394, 11076396, 11980911, 14579113]; BBOX1 [PMID 9753662, 10099705, 10794676]; BCAT1 [PMID 6933702, 9165094, 10099705, 10794676]; CA1 [PMID 7574487, 11076394, 11076396, 11101628, 11172051, 11676494 and 2 more]; CA12 [PMID 7574487, 11076394, 11076396, 11101628, 11172051, 11676494 and 2 more]; CA13 [PMID 7574487, 11076394, 11076396, 11101628, 11172051, 11676494 and 2 more]; CA2 [PMID 7574487, 11076394, 11076396, 11101628, 11172051, 11676494 and 2 more]; CA3 [PMID 7574487, 11076394, 11076396, 11101628, 11172051, 11676494 and 2 more]; CA4 [PMID 7574487, 11076394, 11076396, 11101628, 11172051, 11676494 and 2 more]; CA7 [PMID 7574487, 11076394, 11076396, 11101628, 11172051, 11676494 and 2 more]; CA9 [PMID 7574487, 11076394, 11076396, 11101628, 11172051, 11676494 and 2 more]; CAD [PMID 11076394, 11076396, 14579113]; CLTRN [PMID 10099705, 10794676, 15632147, 18195088, 18400692, 19184091 and 1 more]; FASN [PMID 4424886, 4441366, 5099217, 8329439, 10099705, 10585886 and 4 more]; GOT1 [PMID 2225456, 3346220, 6930651, 7113743, 10099705, 10794676 and 2 more].
SLC13A3 catalyses a step that precedes the step catalysed by GPT [PMID 9866202, 10099705, 10794676, 11863375, 16489927]; GPT2 [PMID 9866202, 10099705, 10794676, 11863375, 16489927]; KYAT1 [PMID 8908429, 10099705, 10559215, 10756023, 10794676, 13357462 and 1 more]; PLOD1 [PMID 10099705, 10794676]; PLOD3 [PMID 10099705, 10794676]; RRM1 [PMID 1324004, 2206910, 10099705, 10794676, 11076394, 11076396 and 7 more]; RRM2 [PMID 1324004, 2206910, 10099705, 10794676, 11076394, 11076396 and 7 more]; RRM2B [PMID 1324004, 2206910, 10099705, 10794676, 11076394, 11076396 and 7 more]; SLC10A2 [PMID 6469982, 7592981, 8132774, 9109432, 10099705, 10794676 and 2 more]; SLC11A2 [PMID 11076394, 11076396, 14579113]; SLC12A1 [PMID 7629105, 8640224, 10099705, 10617769, 10794676, 12657561 and 1 more]; SLC12A3 [PMID 8528245, 8670281, 8812482, 10099705, 10794676, 12739168]; SLC13A1 [PMID 10099705, 10794676, 10811962, 11161786]; SLC13A2 [PMID 8946005, 8967342, 10099705, 10794676, 12177002, 12445824]; SLC13A4 [PMID 10099705, 10535998, 10794676, 15607730]; SLC13A5 [PMID 8946005, 8967342, 10099705, 10794676, 12177002, 12445824]; SLC17A1 [PMID 8815811, 10099705, 10794676, 12750889, 12759754, 12811560]; SLC17A2 [PMID 8815811, 10099705, 10794676, 12750889, 12759754, 12811560]; SLC17A3 [PMID 8815811, 10099705, 10794676, 12750889, 12759754, 12811560 and 1 more]; SLC17A4 [PMID 8815811, 10099705, 10794676, 12750889, 12759754, 12811560]; SLC1A1 [PMID 10099705, 10794676, 14530974]; SLC1A2 [PMID 10099705, 10794676, 14530974]; SLC1A4 [PMID 10099705, 10794676, 11824937, 14502423, 14530974]; SLC1A5 [PMID 10099705, 10794676, 14530974]; SLC1A6 [PMID 10099705, 10794676, 14530974].
SLC13A3 catalyses a step that precedes the step catalysed by SLC1A7 [PMID 10099705, 10794676, 14530974]; SLC20A1 [PMID 8815811, 10099705, 10794676, 12750889, 12759754, 12811560]; SLC22A5 [PMID 10099705, 10747860, 10794676, 10891391, 10930503, 11133652 and 3 more]; SLC23A1 [PMID 10099705, 10471399, 10556483, 10556521, 10631088, 10794676 and 4 more]; SLC24A2 [PMID 9478004, 10099705, 10484410, 10662833, 10794676, 11294880 and 2 more]; SLC24A3 [PMID 9478004, 10099705, 10484410, 10662833, 10794676, 11294880 and 2 more]; SLC25A11 [PMID 10099705, 10794676, 14598172]; SLC25A20 [PMID 10099705, 10794676, 10823827]; SLC25A21 [PMID 10099705, 10794676, 11083877]; SLC26A1 [PMID 11076394, 11076396, 12759755, 14579113]; SLC26A11 [PMID 11076394, 11076396, 12759755, 14579113]; SLC26A2 [PMID 11076394, 11076396, 12759755, 14579113]; SLC26A3 [PMID 11076394, 11076396, 12759755, 14579113]; SLC26A7 [PMID 11076394, 11076396, 12759755, 14579113]; SLC26A9 [PMID 11076394, 11076396, 12759755, 14579113]; SLC27A2 [PMID 10099705, 10479480, 10794676, 12856180, 15522816]; SLC27A3 [PMID 9878842, 10099705, 10794676, 12856180, 15522816]; SLC27A4 [PMID 9878842, 10099705, 10794676, 12856180, 15522816]; SLC27A5 [PMID 10099705, 10479480, 10794676, 12856180, 15522816]; SLC28A2 [PMID 10099705, 10794676, 12856181]; SLC28A3 [PMID 10099705, 10794676, 12856181]; SLC34A2 [PMID 8815811, 10099705, 10794676, 12750889, 12759754, 12811560]; SLC34A3 [PMID 8815811, 10099705, 10794676, 12750889, 12759754, 12811560]; SLC38A1 [PMID 1348489, 1376926, 7534987, 8954799, 10099705, 10391915 and 11 more]; SLC38A2 [PMID 1348489, 7534987, 8954799, 10099705, 10747860, 10794676 and 9 more].
SLC13A3 catalyses a step that precedes the step catalysed by SLC38A3 [PMID 10099705, 10794676, 10823827, 12845534, 18195088]; SLC38A4 [PMID 1348489, 1376926, 7534987, 8954799, 10099705, 10391915 and 11 more]; SLC38A5 [PMID 10099705, 10794676, 10823827, 12845534, 18195088]; SLC3A1 [PMID 10099705, 10794676, 14770310]; SLC3A2 [PMID 1348489, 1376926, 7534987, 8954799, 10099705, 10391915 and 11 more]; SLC4A1 [PMID 11076394, 11076396, 11302728, 12027221, 14579113, 14722772]; SLC4A10 [PMID 10099705, 10794676, 11076394, 11076396, 14579113, 14722772]; SLC4A2 [PMID 11076394, 11076396, 11302728, 12027221, 14579113, 14722772]; SLC4A7 [PMID 9235899, 9651366, 10099705, 10347222, 10362779, 10545938 and 11 more]; SLC4A8 [PMID 10099705, 10794676, 11076394, 11076396, 14579113, 14722772]; SLC4A9 [PMID 9235899, 9651366, 10347222, 10362779, 10545938, 10794676 and 10 more]; SLC5A1 [PMID 1372904, 2490366, 7537337, 7789985, 8063771, 8559252 and 12 more]; SLC5A10 [PMID 1372904, 1415574, 7537337, 7789985, 8282810, 10099705 and 5 more]; SLC5A11 [PMID 1372904, 7537337, 7789985, 10099705, 10794676, 12039040 and 3 more]; SLC5A12 [PMID 1372904, 1415574, 7537337, 7789985, 8282810, 10099705 and 5 more]; SLC5A2 [PMID 1372904, 1415574, 7537337, 7789985, 8282810, 10099705 and 5 more]; SLC5A3 [PMID 1372904, 1415574, 2490366, 7537337, 7789985, 8063771 and 16 more]; SLC5A5 [PMID 1372904, 2490366, 7537337, 7789985, 8063771, 8559252 and 10 more]; SLC5A7 [PMID 10099705, 10794676, 11027560, 11068039, 12675135]; SLC5A9 [PMID 1372904, 1415574, 7537337, 7789985, 8282810, 10099705 and 6 more]; SLC6A1 [PMID 10099705, 10794676, 12719981]; SLC6A11 [PMID 10099705, 10794676, 12719981]; SLC6A12 [PMID 10099705, 10794676, 12719981]; SLC6A13 [PMID 10099705, 10794676, 12719981]; SLC6A14 [PMID 1348489, 1376926, 7534987, 8954799, 10099705, 10391915 and 14 more].
SLC13A3 catalyses a step that precedes the step catalysed by SLC6A2 [PMID 10099705, 10794676, 12719981]; SLC6A20 [PMID 10099705, 10794676, 15632147, 18195088, 18400692, 19184091 and 1 more]; SLC6A3 [PMID 10099705, 10794676, 12719981]; SLC6A4 [PMID 10099705, 10794676, 12719981]; SLC6A5 [PMID 10099705, 10794676, 12719981]; SLC6A6 [PMID 1324004, 2206910, 8010975, 10099705, 10794676, 12719981 and 4 more]; SLC6A7 [PMID 10099705, 10794676, 12719981]; SLC6A8 [PMID 10099705, 10794676, 12719981]; SLC7A1 [PMID 1348489, 1376926, 7534987, 8954799, 10099705, 10391915 and 11 more]; SLC7A2 [PMID 1348489, 1376926, 7534987, 8954799, 10099705, 10391915 and 11 more]; SLC7A3 [PMID 1348489, 1376926, 7534987, 8954799, 10099705, 10391915 and 11 more]; SLC7A5 [PMID 10099705, 10794676, 14770309, 14770310]; SLC7A6 [PMID 10099705, 10794676, 11546643, 14770309, 14770310, 18195088]; SLC7A7 [PMID 10099705, 10794676, 11546643, 14770310, 18195088]; SLC7A9 [PMID 10099705, 10794676, 11076394, 11076396, 12739169, 12811560 and 1 more]; SLC8A2 [PMID 2484986, 10099705, 10794676, 12406570]; SLC9A1 [PMID 2536298, 2581505, 7631746, 7759094, 8199403, 8595899 and 5 more]; SLC9A2 [PMID 2536298, 2581505, 7631746, 7759094, 8199403, 8595899 and 5 more]; SLC9A3 [PMID 2536298, 2581505, 7631746, 7759094, 8199403, 8595899 and 5 more]; SLC9A4 [PMID 2536298, 2581505, 7631746, 7759094, 8199403, 8595899 and 5 more]; SLC9A7 [PMID 10099705, 10794676, 11279194, 11940519, 15522866]; SLC9A8 [PMID 10099705, 10794676, 11279194, 15522866]; SLCO1A2 [PMID 8787677, 9007731, 9334206, 11076394, 11076396, 12507753 and 1 more]; SLCO1B1 [PMID 9007731, 9334206, 10358072, 11076394, 11076396, 12507753 and 1 more]; SLCO1C1 [PMID 9007731, 9334206, 11076394, 11076396, 12507753, 14579113].
SLC13A3 catalyses a step that precedes the step catalysed by SLCO2A1 [PMID 8787677, 9334206, 11076394, 11076396, 12507753, 14579113]; SLCO2B1 [PMID 9007731, 9334206, 11076394, 11076396, 12507753, 14579113]; SLCO3A1 [PMID 8787677, 9007731, 9334206, 11076394, 11076396, 12507753 and 1 more]; SLCO4A1 [PMID 8787677, 9007731, 9334206, 11076394, 11076396, 12507753 and 1 more]; TMLHE [PMID 627563, 10099705, 10794676, 11431483, 11802770].
SLC13A3 controls transport of the chemical 2-oxoglutarate(2-) [PMID 10099705, 10794676]; Sodium [PMID 10099705, 10794676]; hydrogencarbonate [PMID 11076394, 11076396, 14579113]; taurochenodeoxycholate [PMID 11076394, 11076396, 14579113].